Curated model of A. baumannii AYE (BioModels MODEL2406250007): Fatty acid biosynthesis     (nonadecenoic acid; c19:1)
Organism: Acinetobacter baumannii AYE
1 reaction and 8 genes.

- 8 Malonyl-[acyl-carrier protein] + 15 NADPH + Propanoyl-ACP → 8 Acyl carrier protein + 8 CO2 + 15 NADP+ + Nonadecenoyl-ACP in the cytosol. NONEACP, encoded by ABAYE_RS07935 or ABAYE_RS08850 or ABAYE_RS11380 or (ABAYE_RS14915 and ABAYE_RS16180 and ABAYE_RS14690 and ABAYE_RS12850 and ABAYE_RS08270).